microRNA: hsa-miR-2467-5p
Species: Mus musculus
Database: miRTarBase
Content: experimentally tested microRNA to target interactions; genes are those of the organism named

Weak evidence from HITS-CLIP聽, PMID 24038734 (1):
Tnfrsf10b
